EC 1.11.2.6: L-tyrosine peroxygenase

Class: Oxidoreductases (EC 1.-.-.-) > Acting on a peroxide as acceptor (EC 1.11.-.-) > With H2O2 as acceptor, one oxygen atom of which is incorporated into the product (EC 1.11.2.-)
Reaction catalysed:
- L-tyrosine + H2O2 = L-dopa + H2O
Rhea reactions: L-tyrosine + H2O2 = L-dopa + H2O (RHEA:63884)
Comments:
- The enzyme from the bacterium Streptomyces lincolnensis participates in the biosynthesis of the antibiotic lincomycin A, while that from Streptomyces refuineus is involved in anthramycin biosynthesis.
- The enzyme, which contains a heme b cofactor, is rapidly inactivated in the presence of hydrogen peroxide, but the presence of L-tyrosine protects it. cf. EC 1.11.2.5.
Cofactors recorded on its proteins: heme b (2)
Pathways recorded on its proteins:
- Antibiotic biosynthesis; lincomycin biosynthesis (1)
- Antibiotic biosynthesis (1)

Swiss-Prot proteins (2 in 2 organisms):
- Streptomyces lincolnensis: lmbB2 (Q54355)
- Streptomyces refuineus subsp. thermotolerans: orf13 (A8W7E6)
